Curated chemical-gene interactions, Comparative Toxicogenomics Database
Organism: Mus musculus

The compound results in decreased activity of protein:
- Eif2ak1 (PMID 17689536)

Effects on cell and tissue processes:
- Apigenin inhibits the reaction [[Diethylhexyl Phthalate results in decreased iron ion homeostasis] which results in increased abundance of the compound], in Liver, Hepatocytes, Cell Line (PMID 35500696)
- [Diethylhexyl Phthalate results in decreased iron ion homeostasis] which results in increased abundance of the compound, in Liver, Hepatocytes, Cell Line (PMID 35500696)
- [the compound co-treated with Ascorbic Acid] results in increased membrane lipid catabolic process, in Blood Cells, Lymphocytes, Cell Line, Tumor (PMID 8900400)
- Vitamin E affects the reaction [[the compound co-treated with Ascorbic Acid] results in increased membrane lipid catabolic process], in Blood Cells, Lymphocytes, Cell Line, Tumor (PMID 8900400)
- [Vitamin E co-treated with edelfosine] inhibits the reaction [[the compound co-treated with Ascorbic Acid] results in increased membrane lipid catabolic process], in Blood Cells, Lymphocytes, Cell Line, Tumor (PMID 8900400)
- [the compound co-treated with Ascorbic Acid] results in increased response to oxidative stress, in Blood Cells, Lymphocytes, Cell Line, Tumor (PMID 8900400)

Compound: Ferrous Compounds (MeSH D005296)
